Arsenic (part 34 of 41)
Homo sapiens, Comparative Toxicogenomics Database, MeSH D001151

- [sodium arsenite results in increased abundance of Arsenic] which results in decreased expression of TIAL1 mRNA (PMID 39836092)
- [sodium arsenate results in increased abundance of Arsenic] which results in decreased expression of TIAM1 mRNA (PMID 32525701)
- [sodium arsenite results in increased abundance of Arsenic] which results in decreased expression of TIAM1 mRNA (PMID 39836092)
- [[sodium arsenite results in increased abundance of Arsenic] co-treated with [manganese chloride results in increased abundance of Manganese]] results in decreased expression of TIAM2 mRNA (PMID 39836092)
- [sodium arsenite results in increased abundance of Arsenic] which results in decreased expression of TIAM2 mRNA (PMID 39836092)
- [sodium arsenate results in increased abundance of Arsenic] which results in increased expression of TICAM2 mRNA (PMID 32525701)
- [sodium arsenite results in increased abundance of Arsenic] which results in decreased expression of TICRR mRNA (PMID 39836092)
- [[sodium arsenite results in increased abundance of Arsenic] co-treated with [manganese chloride results in increased abundance of Manganese]] results in increased expression of TIGAR mRNA (PMID 39836092)
- [sodium arsenite results in increased abundance of Arsenic] which results in increased expression of TIGAR mRNA (PMID 39836092)
- [[sodium arsenite results in increased abundance of Arsenic] co-treated with [manganese chloride results in increased abundance of Manganese]] results in decreased expression of TIMELESS mRNA (PMID 39836092)
- [sodium arsenite results in increased abundance of Arsenic] which results in decreased expression of TIMELESS mRNA (PMID 39836092)
- [sodium arsenite results in increased abundance of Arsenic] which results in increased expression of TIMM10 mRNA (PMID 39836092)
- [[sodium arsenite results in increased abundance of Arsenic] co-treated with [manganese chloride results in increased abundance of Manganese]] results in increased expression of TIMM17A mRNA (PMID 39836092)
- [sodium arsenite results in increased abundance of Arsenic] which results in decreased expression of TIMM23B mRNA (PMID 39836092)
- [[sodium arsenite results in increased abundance of Arsenic] co-treated with [manganese chloride results in increased abundance of Manganese]] results in increased expression of TIMM29 mRNA (PMID 39836092)
- [[sodium arsenite results in increased abundance of Arsenic] co-treated with [manganese chloride results in increased abundance of Manganese]] results in increased expression of TIMM44 mRNA (PMID 39836092)
- [sodium arsenite results in increased abundance of Arsenic] which results in increased expression of TIMM44 mRNA (PMID 39836092)
- [[sodium arsenite results in increased abundance of Arsenic] co-treated with [manganese chloride results in increased abundance of Manganese]] results in increased expression of TIMP1 mRNA (PMID 39836092)
- [sodium arsenite results in increased abundance of Arsenic] which results in increased expression of TIMP1 mRNA (PMID 39836092)
- Decitabine affects the reaction [Arsenic affects the expression of TIMP2 protein] (PMID 39617304)
- trichostatin A affects the reaction [Arsenic affects the expression of TIMP2 protein] (PMID 39617304)
- TIMP3 promoter SNP results in increased susceptibility to Arsenic (PMID 36499314)
- [sodium arsenite results in increased abundance of Arsenic] which results in decreased expression of TINF2 mRNA (PMID 39836092)
- [[sodium arsenite results in increased abundance of Arsenic] co-treated with [manganese chloride results in increased abundance of Manganese]] results in decreased expression of TIPARP mRNA (PMID 39836092)
- [[sodium arsenite results in increased abundance of Arsenic] co-treated with [manganese chloride results in increased abundance of Manganese]] results in increased expression of TIPIN mRNA (PMID 39836092)
- [sodium arsenite results in increased abundance of Arsenic] which results in increased expression of TIPIN mRNA (PMID 39836092)
- [[sodium arsenite results in increased abundance of Arsenic] co-treated with [manganese chloride results in increased abundance of Manganese]] results in increased expression of TIPRL mRNA (PMID 39836092)
- [sodium arsenite results in increased abundance of Arsenic] which results in increased expression of TIPRL mRNA (PMID 39836092)
- ferulic acid inhibits the reaction [[sodium arsenite results in increased abundance of Arsenic] which results in decreased expression of TJP1 protein] (PMID 38881217)
- [Palmitic Acid co-treated with Arsenic] affects the expression of TJP1 mRNA (PMID 33736254)
- [sodium arsenite results in increased abundance of Arsenic] which results in decreased expression of TJP1 protein (PMID 38881217)
- [[sodium arsenite results in increased abundance of Arsenic] co-treated with [manganese chloride results in increased abundance of Manganese]] results in decreased expression of TK1 mRNA (PMID 39836092)
- [sodium arsenite results in increased abundance of Arsenic] which results in decreased expression of TK1 mRNA (PMID 39836092)
- [sodium arsenate results in increased abundance of Arsenic] which results in decreased expression of TKFC mRNA (PMID 32525701)
- [[sodium arsenite results in increased abundance of Arsenic] co-treated with [manganese chloride results in increased abundance of Manganese]] results in decreased expression of TKFC mRNA (PMID 39836092)
- [sodium arsenate results in increased abundance of Arsenic] which results in increased expression of TKT mRNA (PMID 32525701)
- [[sodium arsenite results in increased abundance of Arsenic] co-treated with [manganese chloride results in increased abundance of Manganese]] results in increased expression of TKT mRNA (PMID 39836092)
- [sodium arsenite results in increased abundance of Arsenic] which results in increased expression of TKT mRNA (PMID 39836092)
- [sodium arsenite results in increased abundance of Arsenic] which results in increased expression of TLE3 mRNA (PMID 39836092)
- [[sodium arsenite results in increased abundance of Arsenic] co-treated with [manganese chloride results in increased abundance of Manganese]] results in decreased expression of TLE4 mRNA (PMID 39836092)
- [[sodium arsenite results in increased abundance of Arsenic] co-treated with [manganese chloride results in increased abundance of Manganese]] results in decreased expression of TLL1 mRNA (PMID 39836092)
- [sodium arsenite results in increased abundance of Arsenic] which results in decreased expression of TLL1 mRNA (PMID 39836092)
- [[sodium arsenite results in increased abundance of Arsenic] co-treated with [manganese chloride results in increased abundance of Manganese]] results in increased expression of TLR3 mRNA (PMID 39836092)
- [sodium arsenite results in increased abundance of Arsenic] which results in increased expression of TLR3 mRNA (PMID 39836092)
- [sodium arsenate results in increased abundance of Arsenic] which results in decreased expression of TLR5 mRNA (PMID 32525701)
- [sodium arsenite results in increased abundance of Arsenic] which results in increased expression of TM2D2 mRNA (PMID 39836092)
- [[sodium arsenite results in increased abundance of Arsenic] co-treated with [manganese chloride results in increased abundance of Manganese]] results in decreased expression of TM4SF1 mRNA (PMID 39836092)
- [sodium arsenite results in increased abundance of Arsenic] which results in decreased expression of TM4SF1 mRNA (PMID 39836092)
- [sodium arsenate results in increased abundance of Arsenic] which results in decreased expression of TM7SF2 mRNA (PMID 32525701)
- [[sodium arsenite results in increased abundance of Arsenic] co-treated with [manganese chloride results in increased abundance of Manganese]] results in decreased expression of TM7SF3 mRNA (PMID 39836092)
- [sodium arsenite results in increased abundance of Arsenic] which results in decreased expression of TM7SF3 mRNA (PMID 39836092)
- [sodium arsenite results in increased abundance of Arsenic] which results in increased expression of TMA7 mRNA (PMID 39836092)
- [sodium arsenate results in increased abundance of Arsenic] which results in increased expression of TMBIM1 mRNA (PMID 32525701)
- [[sodium arsenite results in increased abundance of Arsenic] co-treated with [manganese chloride results in increased abundance of Manganese]] results in increased expression of TMCO1 mRNA (PMID 39836092)
- [sodium arsenite results in increased abundance of Arsenic] which results in increased expression of TMCO1 mRNA (PMID 39836092)
- [[sodium arsenite results in increased abundance of Arsenic] co-treated with [manganese chloride results in increased abundance of Manganese]] results in increased expression of TMED5 mRNA (PMID 39836092)
- [sodium arsenite results in increased abundance of Arsenic] which results in increased expression of TMEFF1 mRNA (PMID 39836092)
- [[sodium arsenite results in increased abundance of Arsenic] co-treated with [manganese chloride results in increased abundance of Manganese]] results in decreased expression of TMEFF2 mRNA (PMID 39836092)
- [sodium arsenite results in increased abundance of Arsenic] which results in decreased expression of TMEFF2 mRNA (PMID 39836092)
- [[sodium arsenite results in increased abundance of Arsenic] co-treated with [manganese chloride results in increased abundance of Manganese]] results in decreased expression of TMEM106B mRNA (PMID 39836092)
- [sodium arsenite results in increased abundance of Arsenic] which results in decreased expression of TMEM106B mRNA (PMID 39836092)
- [[sodium arsenite results in increased abundance of Arsenic] co-treated with [manganese chloride results in increased abundance of Manganese]] results in decreased expression of TMEM106C mRNA (PMID 39836092)
- [sodium arsenite results in increased abundance of Arsenic] which results in decreased expression of TMEM106C mRNA (PMID 39836092)
- [sodium arsenite results in increased abundance of Arsenic] which results in decreased expression of TMEM108 mRNA (PMID 39836092)
- [sodium arsenate results in increased abundance of Arsenic] which results in decreased expression of TMEM109 mRNA (PMID 32525701)
- [[sodium arsenite results in increased abundance of Arsenic] co-treated with [manganese chloride results in increased abundance of Manganese]] results in increased expression of TMEM115 mRNA (PMID 39836092)
- [sodium arsenite results in increased abundance of Arsenic] which results in increased expression of TMEM120A mRNA (PMID 39836092)
- [[sodium arsenite results in increased abundance of Arsenic] co-treated with [manganese chloride results in increased abundance of Manganese]] results in decreased expression of TMEM135 mRNA (PMID 39836092)
- [[sodium arsenite results in increased abundance of Arsenic] co-treated with [manganese chloride results in increased abundance of Manganese]] results in decreased expression of TMEM14A mRNA (PMID 39836092)
- [sodium arsenite results in increased abundance of Arsenic] which results in decreased expression of TMEM14A mRNA (PMID 39836092)
- [[sodium arsenite results in increased abundance of Arsenic] co-treated with [manganese chloride results in increased abundance of Manganese]] results in decreased expression of TMEM150A mRNA (PMID 39836092)
- [sodium arsenite results in increased abundance of Arsenic] which results in decreased expression of TMEM150A mRNA (PMID 39836092)
- [sodium arsenite results in increased abundance of Arsenic] which results in decreased expression of TMEM154 mRNA (PMID 39836092)
- [sodium arsenate results in increased abundance of Arsenic] which results in increased expression of TMEM158 mRNA (PMID 32525701)
- [[sodium arsenite results in increased abundance of Arsenic] co-treated with [manganese chloride results in increased abundance of Manganese]] results in increased expression of TMEM161A mRNA (PMID 39836092)
- [sodium arsenite results in increased abundance of Arsenic] which results in increased expression of TMEM161A mRNA (PMID 39836092)
- [sodium arsenite results in increased abundance of Arsenic] which results in increased expression of TMEM167B mRNA (PMID 39836092)
- [sodium arsenite results in increased abundance of Arsenic] which results in increased expression of TMEM177 mRNA (PMID 39836092)
- [sodium arsenite results in increased abundance of Arsenic] which results in increased expression of TMEM181 mRNA (PMID 39836092)
- [[sodium arsenite results in increased abundance of Arsenic] co-treated with [manganese chloride results in increased abundance of Manganese]] results in increased expression of TMEM192 mRNA (PMID 39836092)
- [sodium arsenite results in increased abundance of Arsenic] which results in increased expression of TMEM192 mRNA (PMID 39836092)
- [[sodium arsenite results in increased abundance of Arsenic] co-treated with [manganese chloride results in increased abundance of Manganese]] results in increased expression of TMEM200A mRNA (PMID 39836092)
- [sodium arsenite results in increased abundance of Arsenic] which results in increased expression of TMEM200A mRNA (PMID 39836092)
- [[sodium arsenite results in increased abundance of Arsenic] co-treated with [manganese chloride results in increased abundance of Manganese]] results in increased expression of TMEM201 mRNA (PMID 39836092)
- [sodium arsenite results in increased abundance of Arsenic] which results in increased expression of TMEM201 mRNA (PMID 39836092)
- [[sodium arsenite results in increased abundance of Arsenic] co-treated with [manganese chloride results in increased abundance of Manganese]] results in increased expression of TMEM205 mRNA (PMID 39836092)
- [sodium arsenite results in increased abundance of Arsenic] which results in increased expression of TMEM205 mRNA (PMID 39836092)
- [[sodium arsenite results in increased abundance of Arsenic] co-treated with [manganese chloride results in increased abundance of Manganese]] results in decreased expression of TMEM214 mRNA (PMID 39836092)
- [sodium arsenite results in increased abundance of Arsenic] which results in decreased expression of TMEM214 mRNA (PMID 39836092)
- [sodium arsenite results in increased abundance of Arsenic] which results in decreased expression of TMEM230 mRNA (PMID 39836092)
- [[sodium arsenite results in increased abundance of Arsenic] co-treated with [manganese chloride results in increased abundance of Manganese]] results in decreased expression of TMEM234 mRNA (PMID 39836092)
- [sodium arsenite results in increased abundance of Arsenic] which results in decreased expression of TMEM245 mRNA (PMID 39836092)
- [sodium arsenite results in increased abundance of Arsenic] which results in increased expression of TMEM248 mRNA (PMID 39836092)
- [[sodium arsenite results in increased abundance of Arsenic] co-treated with [manganese chloride results in increased abundance of Manganese]] results in decreased expression of TMEM25 mRNA (PMID 39836092)
- [sodium arsenate results in increased abundance of Arsenic] which results in increased expression of TMEM255B mRNA (PMID 32525701)
- [[sodium arsenite results in increased abundance of Arsenic] co-treated with [manganese chloride results in increased abundance of Manganese]] results in increased expression of TMEM33 mRNA (PMID 39836092)
- [sodium arsenite results in increased abundance of Arsenic] which results in increased expression of TMEM33 mRNA (PMID 39836092)
- [[sodium arsenite results in increased abundance of Arsenic] co-treated with [manganese chloride results in increased abundance of Manganese]] results in decreased expression of TMEM37 mRNA (PMID 39836092)
- [sodium arsenite results in increased abundance of Arsenic] which results in decreased expression of TMEM37 mRNA (PMID 39836092)
- [sodium arsenate results in increased abundance of Arsenic] which results in increased expression of TMEM38B mRNA (PMID 32525701)
- [[sodium arsenite results in increased abundance of Arsenic] co-treated with [manganese chloride results in increased abundance of Manganese]] results in increased expression of TMEM38B mRNA (PMID 39836092)
- [sodium arsenite results in increased abundance of Arsenic] which results in increased expression of TMEM38B mRNA (PMID 39836092)
- [sodium arsenite results in increased abundance of Arsenic] which results in increased expression of TMEM39B mRNA (PMID 39836092)
- [[sodium arsenite results in increased abundance of Arsenic] co-treated with [manganese chloride results in increased abundance of Manganese]] results in increased expression of TMEM41A mRNA (PMID 39836092)
- [sodium arsenite results in increased abundance of Arsenic] which results in increased expression of TMEM41A mRNA (PMID 39836092)
- [[sodium arsenite results in increased abundance of Arsenic] co-treated with [manganese chloride results in increased abundance of Manganese]] results in increased expression of TMEM41B mRNA (PMID 39836092)
- [sodium arsenate results in increased abundance of Arsenic] which results in decreased expression of TMEM45A mRNA (PMID 32525701)
- [sodium arsenate results in increased abundance of Arsenic] which results in decreased expression of TMEM50B mRNA (PMID 32525701)
- [[sodium arsenite results in increased abundance of Arsenic] co-treated with [manganese chloride results in increased abundance of Manganese]] results in decreased expression of TMEM50B mRNA (PMID 39836092)
- [sodium arsenite results in increased abundance of Arsenic] which results in decreased expression of TMEM50B mRNA (PMID 39836092)
- [sodium arsenite results in increased abundance of Arsenic] which results in decreased expression of TMEM51 mRNA (PMID 39836092)
- [sodium arsenite results in increased abundance of Arsenic] which results in increased expression of TMEM62 mRNA (PMID 39836092)
- [[sodium arsenite results in increased abundance of Arsenic] co-treated with [manganese chloride results in increased abundance of Manganese]] results in decreased expression of TMEM63A mRNA (PMID 39836092)
- [[sodium arsenite results in increased abundance of Arsenic] co-treated with [manganese chloride results in increased abundance of Manganese]] results in increased expression of TMEM68 mRNA (PMID 39836092)
- [sodium arsenate results in increased abundance of Arsenic] which results in decreased expression of TMEM79 mRNA (PMID 32525701)
- [[sodium arsenite results in increased abundance of Arsenic] co-treated with [manganese chloride results in increased abundance of Manganese]] results in increased expression of TMEM79 mRNA (PMID 39836092)
- [sodium arsenite results in increased abundance of Arsenic] which results in increased expression of TMEM79 mRNA (PMID 39836092)
- [sodium arsenite results in increased abundance of Arsenic] which results in decreased expression of TMEM80 mRNA (PMID 39836092)
- [sodium arsenate results in increased abundance of Arsenic] which results in decreased expression of TMEM86A mRNA (PMID 32525701)
- [[sodium arsenite results in increased abundance of Arsenic] co-treated with [manganese chloride results in increased abundance of Manganese]] results in increased expression of TMEM9 mRNA (PMID 39836092)
- [sodium arsenite results in increased abundance of Arsenic] which results in increased expression of TMEM9 mRNA (PMID 39836092)
- [sodium arsenate results in increased abundance of Arsenic] which results in decreased expression of TMPRSS11D mRNA (PMID 32525701)
- TMT1A mRNA results in increased susceptibility to Arsenic (PMID 17976673)
- [sodium arsenate results in increased abundance of Arsenic] which results in increased expression of TMTC1 mRNA (PMID 32525701)
- [sodium arsenite results in increased abundance of Arsenic] which results in increased expression of TMTC3 mRNA (PMID 39836092)
- [sodium arsenite results in increased abundance of Arsenic] which results in decreased expression of TMTC4 mRNA (PMID 39836092)
- [sodium arsenite results in increased abundance of Arsenic] which results in decreased expression of TMX4 mRNA (PMID 39836092)
- [Arsenic co-treated with Fluorides] results in decreased expression of TNF mRNA (PMID 19962721)
- Arsenic results in increased expression of and results in increased secretion of TNF protein (PMID 29028684)
- [sodium arsenite results in increased abundance of Arsenic] which results in increased expression of TNF mRNA (PMID 36669534)
- TNF gene SNP affects the reaction [Arsenic results in increased expression of and results in increased secretion of TNF protein] (PMID 29028684, 29028684)
- TNF gene SNP affects the susceptibility to Arsenic (PMID 29028684)
- TNF promoter polymorphism affects the susceptibility to Arsenic (PMID 21357384)
- [[sodium arsenite results in increased abundance of Arsenic] co-treated with [manganese chloride results in increased abundance of Manganese]] results in increased expression of TNFAIP3 mRNA (PMID 39836092)
- [sodium arsenite results in increased abundance of Arsenic] which results in increased expression of TNFAIP3 mRNA (PMID 39836092)
- [[sodium arsenite results in increased abundance of Arsenic] co-treated with [manganese chloride results in increased abundance of Manganese]] results in increased expression of TNFAIP8L1 mRNA (PMID 39836092)
- [sodium arsenite results in increased abundance of Arsenic] which results in increased expression of TNFAIP8L1 mRNA (PMID 39836092)
- [sodium arsenate results in increased abundance of Arsenic] which results in decreased expression of TNFAIP8L3 mRNA (PMID 32525701)
- [sodium arsenate results in increased abundance of Arsenic] which results in increased expression of TNFRSF10A mRNA (PMID 32525701)
- [Arsenic co-treated with Fluorides] results in increased expression of TNFRSF10B mRNA (PMID 19962721)
- [Arsenic co-treated with Iron] results in increased expression of TNFRSF10B mRNA (PMID 31739468)
- [Palmitic Acid co-treated with Arsenic] affects the expression of TNFRSF10B mRNA (PMID 33736254)
- [[sodium arsenite results in increased abundance of Arsenic] co-treated with [manganese chloride results in increased abundance of Manganese]] results in increased expression of TNFRSF10B mRNA (PMID 39836092)
- [sodium arsenite results in increased abundance of Arsenic] which results in increased expression of TNFRSF10B mRNA (PMID 33921748, 39836092)
- [sodium arsenite results in increased abundance of Arsenic] which results in increased expression of TNFRSF10B protein (PMID 33921748)
- [sodium arsenite results in increased abundance of Arsenic] which results in increased expression of TNFRSF10C mRNA (PMID 39836092)
- [[sodium arsenite results in increased abundance of Arsenic] co-treated with [manganese chloride results in increased abundance of Manganese]] results in increased expression of TNFRSF10D mRNA (PMID 39836092)
- [sodium arsenite results in increased abundance of Arsenic] which results in increased expression of TNFRSF10D mRNA (PMID 39836092)
- UCA1 mRNA promotes the reaction [Arsenic results in increased expression of TNFRSF10D mRNA] (PMID 29248574)
- [Arsenic co-treated with Fluorides] results in decreased expression of TNFRSF14 mRNA (PMID 19962721)
- [sodium arsenate results in increased abundance of Arsenic] which results in increased expression of TNFRSF14 mRNA (PMID 32525701)
- [[sodium arsenite results in increased abundance of Arsenic] co-treated with [manganese chloride results in increased abundance of Manganese]] results in increased expression of TNFRSF18 mRNA (PMID 39836092)
- [sodium arsenite results in increased abundance of Arsenic] which results in increased expression of TNFRSF18 mRNA (PMID 39836092)
- [sodium arsenate results in increased abundance of Arsenic] which results in decreased expression of TNFRSF19 mRNA (PMID 32525701)
- [[sodium arsenite results in increased abundance of Arsenic] co-treated with [manganese chloride results in increased abundance of Manganese]] results in decreased expression of TNFRSF19 mRNA (PMID 39836092)
- [sodium arsenite results in increased abundance of Arsenic] which results in decreased expression of TNFRSF19 mRNA (PMID 39836092)
- [Arsenic co-treated with Fluorides] results in decreased expression of TNFRSF25 mRNA (PMID 19962721)
- [[sodium arsenite results in increased abundance of Arsenic] co-treated with [manganese chloride results in increased abundance of Manganese]] results in increased expression of TNFRSF9 mRNA (PMID 39836092)
- [sodium arsenite results in increased abundance of Arsenic] which results in increased expression of TNFRSF9 mRNA (PMID 39836092)
- [Arsenic co-treated with Fluorides] results in decreased expression of TNFSF10 mRNA (PMID 19962721)
- [sodium arsenate results in increased abundance of Arsenic] which results in decreased expression of TNFSF10 mRNA (PMID 32525701)
- [Arsenic co-treated with Fluorides] results in decreased expression of TNFSF11 mRNA (PMID 19962721)
- [Arsenic results in increased abundance of Cacodylic Acid] which affects the expression of TNFSF11 mRNA (PMID 28793237)
- [Arsenic co-treated with Fluorides] results in decreased expression of TNFSF8 mRNA (PMID 19962721)
- [Arsenic co-treated with Fluorides] results in decreased expression of TNFSF9 mRNA (PMID 19962721)
- [[sodium arsenite results in increased abundance of Arsenic] co-treated with [manganese chloride results in increased abundance of Manganese]] results in increased expression of TNIP1 mRNA (PMID 39836092)
- [sodium arsenite results in increased abundance of Arsenic] which results in decreased expression of TNNT1 mRNA (PMID 39836092)
- [sodium arsenite results in increased abundance of Arsenic] which results in increased expression of TNPO1 mRNA (PMID 39836092)
- [[sodium arsenite results in increased abundance of Arsenic] co-treated with [manganese chloride results in increased abundance of Manganese]] results in decreased expression of TNS3 mRNA (PMID 39836092)
- [sodium arsenite results in increased abundance of Arsenic] which results in decreased expression of TNS3 mRNA (PMID 39836092)
- [sodium arsenite results in increased abundance of Arsenic] which results in decreased expression of TOGARAM1 mRNA (PMID 39836092)
- [[sodium arsenite results in increased abundance of Arsenic] co-treated with [manganese chloride results in increased abundance of Manganese]] results in increased expression of TOLLIP mRNA (PMID 39836092)
- [sodium arsenite results in increased abundance of Arsenic] which results in increased expression of TOLLIP mRNA (PMID 39836092)
- [[sodium arsenite results in increased abundance of Arsenic] co-treated with [manganese chloride results in increased abundance of Manganese]] results in increased expression of TOM1L1 mRNA (PMID 39836092)
- [sodium arsenite results in increased abundance of Arsenic] which results in increased expression of TOM1L1 mRNA (PMID 39836092)
- [sodium arsenate results in increased abundance of Arsenic] which results in decreased expression of TOM1L2 mRNA (PMID 32525701)
- [[sodium arsenite results in increased abundance of Arsenic] co-treated with [manganese chloride results in increased abundance of Manganese]] results in increased expression of TOMM20 mRNA (PMID 39836092)
- [sodium arsenite results in increased abundance of Arsenic] which results in increased expression of TOMM20 mRNA (PMID 39836092)
- [[sodium arsenite results in increased abundance of Arsenic] co-treated with [manganese chloride results in increased abundance of Manganese]] results in increased expression of TOMM22 mRNA (PMID 39836092)
- [sodium arsenate results in increased abundance of Arsenic] which results in increased expression of TOMM34 mRNA (PMID 32525701)
- [[sodium arsenite results in increased abundance of Arsenic] co-treated with [manganese chloride results in increased abundance of Manganese]] results in increased expression of TOMM40 mRNA (PMID 39836092)
- [sodium arsenite results in increased abundance of Arsenic] which results in increased expression of TOMM40 mRNA (PMID 39836092)
- [[sodium arsenite results in increased abundance of Arsenic] co-treated with [manganese chloride results in increased abundance of Manganese]] results in increased expression of TOMM5 mRNA (PMID 39836092)
- [sodium arsenite results in increased abundance of Arsenic] which results in increased expression of TOMM5 mRNA (PMID 39836092)
- [[sodium arsenite results in increased abundance of Arsenic] co-treated with [manganese chloride results in increased abundance of Manganese]] results in increased expression of TOMM70 mRNA (PMID 39836092)
- [sodium arsenite results in increased abundance of Arsenic] which results in increased expression of TOP1 mRNA (PMID 39836092)
- Curcumin inhibits the reaction [Arsenic results in decreased expression of TOP2B mRNA] (PMID 21332098)
- Curcumin inhibits the reaction [Arsenic results in decreased expression of TOP2B protein] (PMID 21332098)
- [[sodium arsenite results in increased abundance of Arsenic] co-treated with [manganese chloride results in increased abundance of Manganese]] results in increased expression of TOPORS mRNA (PMID 39836092)
- [[sodium arsenite results in increased abundance of Arsenic] co-treated with [manganese chloride results in increased abundance of Manganese]] results in increased expression of TOR1A mRNA (PMID 39836092)
- [[sodium arsenite results in increased abundance of Arsenic] co-treated with [manganese chloride results in increased abundance of Manganese]] results in increased expression of TOR1B mRNA (PMID 39836092)
- [sodium arsenite results in increased abundance of Arsenic] which results in increased expression of TOR1B mRNA (PMID 39836092)
- [[sodium arsenite results in increased abundance of Arsenic] co-treated with [manganese chloride results in increased abundance of Manganese]] results in increased expression of TOR4A mRNA (PMID 39836092)
- [sodium arsenite results in increased abundance of Arsenic] which results in increased expression of TOR4A mRNA (PMID 39836092)
